Relations of Homo sapiens (2E)-Octadecenoyl-[acp] in Recon X, through Pathway Commons
Pathway Commons derived these pairs by rule from the database's reactions. Any PMIDs belong to those reactions, and may not test the pair.

(2E)-Octadecenoyl-[acp] is produced from 3-Hydroxyoctadecanoyl-[acp] [PMID 7567999].
(2E)-Octadecenoyl-[acp] is used to produce 3-Hydroxyoctadecanoyl-[acp] [PMID 7567999].